Kinetic measurements of one enzymatic reaction
Aspergillus fumigatus: Acid--amino-acid ligases (peptide synthases) (EC 6.3.2), fmqA (Q4WLW5). Source: Anthranilate-activating modules from fungal nonribosomal peptide assembly lines (PMID 20225828).
  - forward direction; rate law Michaelis-Menten; recombinant; 25 °C; concentration(unknown compound) 5e-06 M, Km(4-Chlorobenzoate) 3.2e-05 ± 2.7e-06 M, kcat 0.02317 ± 0.0004667 s^-1, Vmax 1.15e-11 ± 2.333e-13 mol/s, concentration(4-Chlorobenzoate) 0 to 0.001 M, kcat/Km(4-Chlorobenzoate) 800 M^-1 s^-1

Reaction: ATP + 4-Chlorobenzoate <-> Diphosphate + 4-Chlorobenzoyl-AMP (SABIO-RK)